Pathway figure: Radiation, Immunotherapy, and Chemotherapy in the Management of Locally Advanced or Metastatic Cutaneous Malignancies
Paper: The Role of Radiation, Immunotherapy, and Chemotherapy in the Management of Locally Advanced or Metastatic Cutaneous Malignancies. Irini Yacoub, et al. Cancers (Basel). 2024 Dec;16(23). PMC11640331, F1
Automatic matches of the figure's words to Homo sapiens gene names (unchecked): SMO, PTCH1, SUFU, GLI3, GLI2

Caption: Hedgehog signaling pathway demonstrating pharmacologic inhibitors of the signaling cascade and its molecular targets [25]
